Myo-inositol degradation into acetyl-CoA in Geobacillus kaustophilus (strain HTA426)

Class: Polyol metabolism

Sub-pathway: acetyl-CoA from myo-inositol
Step 2 of 7: Inosose dehydratase, gene iolE (GK1890), UniProt Q5KYR1, EC 4.2.1.44
  scyllo-inosose = 3D-3,5/4-trihydroxycyclohexane-1,2-dione + H2O [RHEA:14065]
  Cofactors: glutathione, Co(2+), Mn(2+)
  Evidence for the pathway: by sequence model
Step 3 of 7: 3D-(3,5/4)-trihydroxycyclohexane-1,2-dione hydrolase, gene iolD (GK1891), UniProt Q5KYR0, EC 3.7.1.22
  3D-3,5/4-trihydroxycyclohexane-1,2-dione + H2O = 5-deoxy-D-glucuronate + H(+) [RHEA:25836]
  Cofactors: Mg(2+), thiamine diphosphate
  Function: Involved in the cleavage of the C1-C2 bond of 3D-(3,5/4)-trihydroxycyclohexane-1,2-dione (THcHDO) to yield 5-deoxy-glucuronate (5DG).
  Evidence for the pathway: by sequence model
Step 4 of 7: 5-deoxy-glucuronate isomerase, gene iolB (GK1889), UniProt Q5KYR2, EC 5.3.1.30
  5-deoxy-D-glucuronate = 5-dehydro-2-deoxy-D-gluconate [RHEA:25840]
  Function: Involved in the isomerization of 5-deoxy-glucuronate (5DG) to 5-dehydro-2-deoxy-D-gluconate (DKG or 2-deoxy-5-keto-D-gluconate).
  Evidence for the pathway: by sequence model
Step 5 of 7: 5-dehydro-2-deoxygluconokinase, gene iolC (GK1888), UniProt Q5KYR3, EC 2.7.1.92
  5-dehydro-2-deoxy-D-gluconate + ATP = 6-phospho-5-dehydro-2-deoxy-D-gluconate + ADP + H(+) [RHEA:13497]
  Evidence for the pathway: by sequence model
Step 7 of 7: Malonate-semialdehyde dehydrogenase 1, gene iolA1 (GK1426), UniProt Q5L025, EC 1.2.1.27
  3-oxopropanoate + NAD(+) + CoA + H2O => hydrogencarbonate + acetyl-CoA + NADH + H(+) [RHEA:76615]
  2-methyl-3-oxopropanoate + NAD(+) + CoA + H2O => propanoyl-CoA + hydrogencarbonate + NADH + H(+) [RHEA:20804]
  Evidence for the pathway: by sequence model
Step 7 of 7: Malonate-semialdehyde dehydrogenase 2, gene iolA2 (GK1887), UniProt Q5KYR4, EC 1.2.1.27
  3-oxopropanoate + NAD(+) + CoA + H2O => hydrogencarbonate + acetyl-CoA + NADH + H(+) [RHEA:76615]
  2-methyl-3-oxopropanoate + NAD(+) + CoA + H2O => propanoyl-CoA + hydrogencarbonate + NADH + H(+) [RHEA:20804]
  Function: Catalyzes the oxidation of malonate semialdehyde (MSA) and methylmalonate semialdehyde (MMSA) into acetyl-CoA and propanoyl-CoA, respectively. Is involved in a myo-inositol catabolic pathway. Bicarbonate, and not CO2, is the end-product of the enzymatic reaction.
  Evidence for the pathway: by sequence model
Step 7 of 7: Malonate-semialdehyde dehydrogenase 3, gene iolA3 (GK1951), UniProt Q5KYK0, EC 1.2.1.27
  3-oxopropanoate + NAD(+) + CoA + H2O => hydrogencarbonate + acetyl-CoA + NADH + H(+) [RHEA:76615]
  2-methyl-3-oxopropanoate + NAD(+) + CoA + H2O => propanoyl-CoA + hydrogencarbonate + NADH + H(+) [RHEA:20804]
  Evidence for the pathway: by sequence model
